Pathway: L-lysine biosynthesis via DAP pathway
Organism: Bacillus cereus (strain Q1)

Class: Amino-acid biosynthesis

Sub-pathway: (S)-tetrahydrodipicolinate from L-aspartate
Step 4 of 4: 4-hydroxy-tetrahydrodipicolinate reductase, gene dapB (BCQ_1602), UniProt B9IVQ5, EC 1.17.1.8
  (S)-2,3,4,5-tetrahydrodipicolinate + NAD(+) + H2O = (2S,4S)-4-hydroxy-2,3,4,5-tetrahydrodipicolinate + NADH + H(+) [RHEA:35323]
  (S)-2,3,4,5-tetrahydrodipicolinate + NADP(+) + H2O = (2S,4S)-4-hydroxy-2,3,4,5-tetrahydrodipicolinate + NADPH + H(+) [RHEA:35331]
  Location: Cytoplasm
  Function: Catalyzes the conversion of 4-hydroxy-tetrahydrodipicolinate (HTPA) to tetrahydrodipicolinate.
  Evidence for the pathway: by sequence model

Sub-pathway: LL-2,6-diaminopimelate from (S)-tetrahydrodipicolinate (acetylase route)
Step 1 of 3: 2,3,4,5-tetrahydropyridine-2,6-dicarboxylate N-acetyltransferase, gene dapH (BCQ_3770), UniProt B9IW61, EC 2.3.1.89
  (S)-2,3,4,5-tetrahydrodipicolinate + acetyl-CoA + H2O = L-2-acetamido-6-oxoheptanedioate + CoA [RHEA:13085]
  Evidence for the pathway: by sequence model
Step 3 of 3: N-acetyldiaminopimelate deacetylase, gene BCQ_3769, UniProt B9IW60, EC 3.5.1.47
  N-acetyl-(2S,6S)-2,6-diaminopimelate + H2O = (2S,6S)-2,6-diaminopimelate + acetate [RHEA:20405]
  Evidence for the pathway: by sequence model
